A KEGG ortholog group

## Pathways
* Cytoskeleton in muscle cells (map04820)
* Hypertrophic cardiomyopathy (map05410)
* Arrhythmogenic right ventricular cardiomyopathy (map05412)
* Dilated cardiomyopathy (map05414)
* Viral myocarditis (map05416)

This ortholog is sarcospan.
KEGG ortholog K22194
Symbol: SSPN

## Genes in model organisms
* Homo sapiens (human): SSPN
* Mus musculus (house mouse): Sspn
* Rattus norvegicus (rat): Sspn
* Danio rerio (zebrafish): sspn

## Cross-references
* TC: 1.A.37.5

## References
* Crosbie RH et al. Sarcospan, the 25-kDa transmembrane component of the dystrophin-glycoprotein complex. J Biol Chem 272:31221-4 (1997) PMID:9395445
